neosolaniol
Neogale vison, Comparative Toxicogenomics Database, MeSH C016009

Neosolaniol results in increased expression of protein:
- PYY (PMID 33581213)

Effects on cell and tissue processes:
- neosolaniol affects serotonin metabolic process, in Plasma (PMID 33581213)
- [neosolaniol affects serotonin metabolic process] which results in increased abundance of Serotonin, in Plasma (PMID 33581213)
